Organism: Homo sapiens
Source: CellPhoneDB, secreted class

Members (14):
- WNT1, WNT11, WNT16, WNT2, WNT2B, WNT3, WNT3A, WNT4, WNT5A, WNT5B, WNT6, WNT7A, WNT7B, WNT8A

Category: cellsignal_wnt